C1b-C4a:S1a+*-*+O4a:C1c-C1c
KEGG reaction class RC03506 (atom-type changes at the reaction centre, the different atoms and the matched atoms)

## Substrate-product pairs
[Sulfatase]-L-cysteine / [Sulfatase]-3-oxo-L-alanine

## Reactions
[Sulfatase]-L-cysteine + Oxygen + 2 Thiol <=> [Sulfatase]-3-oxo-L-alanine + Hydrogen sulfide + Oxidized thiol-containing reductant + H2O (R11878)
